Organism: Mus musculus

Receptors in cell-cell communication lists:
NONE: listed by Yuzwa 2016

Ligand: Gmfg
Protein name: Glia maturation factor gamma